EC 3.4.11.1: leucyl aminopeptidase (BRENDA) (part 5 of 19)
Reaction: release of an N-terminal amino acid, Xaa-/-Yaa-, in which Xaa is preferably Leu, but may be other amino acids including Pro although not Arg or Lys, and Yaa may be Pro. Amino acid amides and methyl esters are also readily hydrolysed, but rates on arylamides are exceedingly low

Substrates and products (continued):
- Leu-4-nitroanilide + H2O -> Leu + 4-nitroaniline; Morimus funereus, Escherichia coli, Sus scrofa, Solanum lycopersicum, Homo sapiens, Schizosaccharomyces pombe, Stolephorus indicus, Geobacillus kaustophilus, Taenia pisiformis, Bacillus subtilis [Bozic 2003, Gu 2000, Gu 2002, Hattori 2000, Straeter 2004a, Bozic 2008, Herrera-Camacho 2007, Siringan 2006, Chi 2008, Boulila-Zoghlami 2011, Zhang 2018b, Xi 2015]
- Leu-4-nitroanilide + H2O -> Leu + 4-nitroaniline (best substrate); Cannabis sativa [Arima 2000]
- Leu-4-trifluoroomethylcoumarin-7-amide + H2O -> Leu + 7-amino-4-trifluoromethylcoumarin; Schistosoma mansoni [Xu 1990]
- Leu-7-amido-4-methylcoumarin + H2O -> Leu + 7-amino-4-methylcoumarin; Sus scrofa [Zhao 2006]
- Leu-7-amido-4-methylcoumarin + H2O -> leucine + 7-amino-4-methylcoumarin (Leu replaced by Arg); Gallus gallus [Ichishima 1989]
- Leu-7-amido-4-methylcoumarin + H2O -> leucine + 7-amino-4-methylcoumarin (Leu replaced by Met); Homo sapiens [Lauffart 1988]
- Leu-Arg + H2O -> Leu + Arg; Escherichia coli, Sus scrofa, Solanum lycopersicum [Gu 2000]
- Leu-Arg-Pro-Gly + H2O -> Leu + Arg-Pro-Gly; Aspergillus oryzae [Matsushita-Morita 2011]
- Leu-Asn + H2O -> Leu + Asn; Escherichia coli, Sus scrofa, Solanum lycopersicum [Gu 2000]
- Leu-Asp + H2O -> Leu + Asp (low activity); Escherichia coli, Sus scrofa [Gu 2000]
- Leu-enkephalin -> ?; Homo sapiens [Gibson 1991]
- Leu-Gly + H2O -> Leu + Gly; Bos taurus, Escherichia coli, Sus scrofa, Solanum lycopersicum [Hanson 1976, Cappiello 2004, Gu 2000, Straeter 2004a]
- Leu-Gly + H2O -> Leu + Gly (substrate of the Mn2+-Zn2+-enzyme and the Zn2+-Zn2+-enzyme); Bos taurus [Cappiello 2006]
- Leu-Gly -> ?; Phaseolus vulgaris [Mikkonen 1992]
- Leu-Gly-Arg-Ser-Gly-Gly-Asp-Ile-Ile-Lys-Lys-Met-Gln-Thr-Leu + H2O -> Leu + Gly-Arg-Ser-Gly-Gly-Asp-Ile-Ile-Lys-Lys-Met-Gln-Thr-Leu; Aspergillus oryzae [Matsushita-Morita 2011]
- Leu-Gly-Gly + H2O -> Leu + Gly-Gly; Escherichia coli, Sus scrofa, Solanum lycopersicum [Gu 2000]
- Leu-Gly-Gly -> ?; Aspergillus oryzae, Phaseolus vulgaris [Nakadai 1973b, Mikkonen 1992]
- Leu-Gly-Tyr-Leu + H2O -> Leu + Gly + Tyr + Leu (synthetic peptide substrate, successive release of terminal amino acids with descending activity); Cannabis sativa [Arima 2000]
- Leu-Leu + H2O -> Leu + Leu; Escherichia coli [Gu 2000]
- Leu-Leu + H2O -> Leu + Leu (best dipeptide substrate); Solanum lycopersicum [Gu 2000]
- Leu-Leu + H2O -> Leu + Leu (high activity); Sus scrofa [Gu 2000]
- Leu-Leu-Leu + H2O -> Leu + Leu-Leu; Aspergillus oryzae, Aspergillus oryzae RIB 40 [Matsushita-Morita 2011]
- Leu-Met + H2O -> Leu + Met; Escherichia coli, Sus scrofa, Solanum lycopersicum [Gu 2000]
- Leu-p-nitroanilide + H2O -> Leu + p-nitroaniline; Gadus morhua, Hippoglossus hippoglossus [Kvale 2007]
- Leu-Phe + H2O -> Leu + Phe; Escherichia coli, Sus scrofa, Solanum lycopersicum [Gu 2000, Straeter 2004a]
- Leu-Ser + H2O -> Leu + Ser; Escherichia coli, Sus scrofa, Solanum lycopersicum [Gu 2000]
- Leu-Ser-Ile-Ile-Asn-Phe-Glu-Lys-Leu + H2O -> ? + Ile-Asn-Phe-Glu-Lys-Leu; Homo sapiens [Georgiadou 2010]
- Leu-Ser-Ile-Ile-Asn-Phe-Glu-Lys-Leu + H2O -> ? + Ile-Ile-Asn-Phe-Glu-Lys-Leu; Homo sapiens [Georgiadou 2010]
- Leu-Ser-Ile-Ile-Asn-Phe-Glu-Lys-Leu + H2O -> L-leucine + Ser-Ile-Ile-Asn-Phe-Glu-Lys-Leu (trimming of further model epitope precursors to antigenic peptides are also tested); Homo sapiens [Georgiadou 2010]
- Leu-systemin + H2O -> Leu + systemin (LAP-A1, only in vitro); Solanum lycopersicum [Walling 2004]
- Leu-Trp + H2O -> Leu + Trp; Escherichia coli, Sus scrofa, Solanum lycopersicum [Gu 2000]
- Leu-Tyr + H2O -> Leu + Tyr; Salmonella enterica, Escherichia coli, Sus scrofa, Solanum lycopersicum [Mathew 2000, Gu 2000]
- Leu-Val + H2O -> Leu + Val; Sus scrofa, Vibrio proteolyticus, Escherichia coli, Solanum lycopersicum [Delange 1971, Prescott 1976, Gu 2000]
- leucyl-7-amido-4-methylcoumarin + H2O -> leucine + 7-amino-4-methylcoumarin; Homo sapiens [Fruci 2006]
- leukotriene D4 + H2O -> ? (low activity); Rattus norvegicus [Jösch 2003]
- Lys 4-nitroanilide + H2O -> Lys + 4-nitroaniline; Aspergillus sojae, Aspergillus sojae GIM3.30 [Huang 2015]
- Lys-4-nitroanilide + H2O -> L-lysine + 4-nitroaniline (41.9% of activity towards Leu-4-nitroanilide); Lactococcus lactis subsp. lactis [Ye 2011]
- Lys-4-nitroanilide + H2O -> Lys + 4-nitroaniline; Morimus funereus, Schizosaccharomyces pombe [Bozic 2008, Herrera-Camacho 2007]
- Lys-4-nitroanilide + H2O -> Lys + 4-nitroaniline (20% activity compared to Leu-4-nitroanilide); Bacillus subtilis [Xi 2015]
- Met 4-nitroanilide + H2O -> Met + 4-nitroaniline; Aspergillus sojae, Aspergillus sojae GIM3.30 [Huang 2015]
- Met-4-methylcoumaryl-7-amide + H2O -> Met + 7-amino-4-methyl-coumarin; Arabidopsis thaliana [Waditee-Sirisattha 2011]
- Met-4-nitroanilide + H2O -> Met + 4-nitroaniline; Morimus funereus, Schizosaccharomyces pombe, Solanum lycopersicum [Bozic 2003, Bozic 2008, Herrera-Camacho 2007, Boulila-Zoghlami 2011]
- Met-4-nitroanilide + H2O -> Met + 4-nitroaniline (8.2% activity compared to Leu-4-nitroanilide); Bacillus subtilis [Xi 2015]
- Met-Glu-His-Phe-Pro-Gly-Pro + H2O -> ? (semax peptide); Rattus norvegicus, Rattus norvegicus Wistar [Shevchenko 2016]
- Met-Gly + H2O -> Met + Gly; Bos taurus [Cappiello 2004]
- Met-Leu + H2O -> Met + Leu; Escherichia coli [Gu 2000]
- Met-Leu + H2O -> Met + Leu (high activity); Sus scrofa, Solanum lycopersicum [Gu 2000]
- N-(6-methoxy-2-methylpyridin-3-yl),(S)-2-amino-4-methylpentanamide + H2O -> ?; Sus scrofa [Yoon 2011]
- N-(6-methoxy-2-methylpyridin-3-yl)-(S)-2-amino-4-methylpentanamide + H2O -> ?; Sus scrofa [Huang 2009]
- N-(6-methoxypyridin-3-yl)-(S)-2-amino-4-methylpentanamide + H2O -> ?; Sus scrofa [Huang 2009]
- N-(tert-butoxycarbonyl)-L-leucine + H2O -> ?; Sus scrofa [Huang 2009]
- N-succinyl-L-Leu-4-nitroanilide + H2O -> N-succinyl-L-Leu + 4-nitroaniline; Aspergillus oryzae, Aspergillus oryzae LL1 [Lin 2010]
- Neurokinin A + H2O -> ?; Homo sapiens [Hattori 2000]
- Neuromedin B + H2O -> ?; Homo sapiens [Hattori 2000]
- Phe 4-nitroanilide + H2O -> Phe + 4-nitroaniline; Aspergillus sojae [Huang 2015]
- Phe-4-methylcoumaryl-7-amide + H2O -> Phe + 7-amino-4-methyl-coumarin; Arabidopsis thaliana [Waditee-Sirisattha 2011]
- Phe-4-methylcoumaryl-7-amide + H2O -> Phe + 7-amino-4-methylcoumarin; Plasmodium falciparum, Plasmodium falciparum M17 [Stack 2007]
- Phe-Gly + H2O -> Phe + Gly; Escherichia coli, Sus scrofa, Solanum lycopersicum [Gu 2000]
- Phe-Leu + H2O -> Phe + Leu; Salmonella enterica, Sus scrofa, Solanum lycopersicum [Mathew 2000, Gu 2000]
- Phe-Leu + H2O -> Phe + Leu (high activity); Escherichia coli [Gu 2000]
- Phg-7-amido-4-methylcoumarin + H2O -> Phg + 7-amino-4-methylcoumarin; Staphylococcus aureus [Carroll 2013]
- phosphatidylinositol-dependent kinase-1 + H2O -> ? (i.e. PDK1, removal of 9 amino acids from the N-terminus of the kinase); Mus musculus [Yamazaki 2004]
- Pro-4-methylcoumaryl-7-amide + H2O -> Pro + 7-amino-4-methylcoumarin; Plasmodium falciparum, Plasmodium falciparum M17 [Stack 2007]
- Pro-4-nitroanilide + H2O -> Pro + 4-nitroaniline (30% of the activity with Leu-4-nitroanilide); Cannabis sativa [Arima 2000]
- Pro-Leu + H2O -> Pro + Leu; Escherichia coli, Sus scrofa, Solanum lycopersicum [Gu 2000]
- S-nitrosocysteinylglycine + H2O -> S-nitrosocysteine + glycine; Rattus norvegicus [Jösch 2003]
- Ser-Gly + H2O -> Ser + Gly; Bos taurus [Cappiello 2004]
- Thr-Leu + H2O -> Thr + Leu; Escherichia coli, Sus scrofa, Solanum lycopersicum [Gu 2000]
- Trp-Leu + H2O -> Trp + Leu; Salmonella enterica, Solanum lycopersicum [Mathew 2000, Gu 2000]
- Trp-Leu + H2O -> Trp + Leu (low activity); Escherichia coli, Sus scrofa [Gu 2000]
- Tyr-Gly + H2O -> Tyr + Gly; Escherichia coli, Sus scrofa [Gu 2000]
- Tyr-Gly + H2O -> Tyr + Gly (low activity); Solanum lycopersicum [Gu 2000]
- Tyr-Leu + H2O -> Tyr + Leu; Salmonella enterica, Escherichia coli, Sus scrofa [Mathew 2000, Gu 2000]
- Tyr-Leu + H2O -> Tyr + Leu (low activity); Solanum lycopersicum [Gu 2000]
- Val-Gly + H2O -> Val + Gly; Escherichia coli, Sus scrofa, Solanum lycopersicum [Gu 2000]
- Val-Leu + H2O -> Val + Leu; Salmonella enterica [Mathew 2000]
- Val-Leu + H2O -> Val + Leu (high activity); Escherichia coli, Sus scrofa, Solanum lycopersicum [Gu 2000]

Metals and ions:
- AcLAPr activity is progressively enhanced by Ni2+, Mn2+, Mg2+, Zn2+, and Co2+ but not by Ca2+. Among the divalent metal ions tested, Ni2+ (0.1-1.0 mM) increases AcLAPr activity the most by 5.5fold. Higher concentrations of all metal ions of 10 mM, except of Mg2+, inhibit AcLAPr activity; Acanthamoeba castellanii [Lee 2015]
- LAP1 is a metallopeptidase; Trypanosoma brucei brucei [Pena-Diaz 2017]
- a metalloexopeptidase, TpLAP activity is metal-ion dependent and strongly enhanced by the addition of Mn2+ and Co2+. In contrast, Mg2+, Zn2+, Ca2+, and Ba2+ do not influence enzymatic activities; Taenia pisiformis [Zhang 2018b]
- enzyme is a metallopeptidase; Salmonella enterica [Mathew 2000]
- metallo-exopeptidase, enzyme activity is dependent on divalent metal ions best activation at 0.1-1 mM metal ion. M17 family of metalloproteinase contains two metal-binding sites having different affinities for metal ions; Plasmodium vivax [Lee 2010]
- metallopeptidase; Bos taurus, Homo sapiens, Phaseolus vulgaris, Hordeum vulgare, Spinacia oleracea, Solanum tuberosum, Arabidopsis thaliana, Brassica sp., Encephalitozoon cuniculi, Encephalitozoon hellem [Cappiello 2006, Hattori 2004, Walling 2004, Millership 2002]
- metalloprotease, metal coordination in the active site and apo LAP-A, overview; Leishmania major, Trypanosoma cruzi marinkellei [Timm 2017]
- metalloprotease, metal coordination in the active site and apo LAP-A, overview. The metal-free apo TbLAP-A form shows a disordered active-site loop (aa 293 to 305); Trypanosoma brucei brucei [Timm 2017]
- no effect by K+ and Na+; Aspergillus oryzae [Nampoothiri 2005]
- the enzyme activity strongly depends on metal ions, only slight activition by Fe2+, Mg2+, Ca2+, Cu2+, and Zn2+; Toxoplasma gondii [Jia 2010]
- the enzyme contains no disulfide bonds; Bos taurus [Ogata 1996]
- the enzyme is relatively tolerant to Mn2+ which is enriched in hydrothermal vent fluids; Pseudoalteromonas telluritireducens [Zhang 2018a]
- the enzyme is strongly dependent on metal divalent cations; Babesia gibsoni [Jia 2009]
- the exopeptidase contains two metal-binding sites, a readily exchangeable site and a tight binding site. The enzyme retains activity when the metal ion is removed from site 1, while removal of metal ions from both sites results in an inactive apoenzyme that cannot be reactivated by the addition of divalent metal cations. The metal ion at site 1 is readily exchangeable with several divalent metal ions and displays a preference in the order of preference Zn2+, Mn2+, Co2+, Mg2+. While it is likely that native PfLAP contains a Zn2+ in site 2. the type of metal ion present at site 1 influences not only the catalytic efficiency of the enzyme for peptide substrates but also the mode of binding by bestatin, a metal-chelating inhibitor of M17 aminopeptidases with antimalarial activity; Plasmodium falciparum [Maric 2009]
- unaffected by Zn2+ after removal of bound metal ions, while Mn2+ can restore activity; Bos taurus [Cappiello 2004]
- Ba2+ (shows slight activation at 0.1 mM); Pagrus major [Wu 2008]
- Ba2+ (slightly stimulated at 1 mM (111.6% activity)); Eisenia fetida [Chen 2011]
- bicarbonate (activates); Bos taurus [Ogata 1996]
- Br- (4 mM, activation); Lactobacillus acidophilus [Machuga 1984]
- Ca2+ (activation); Streptomyces rimosus, Aspergillus oryzae [Vitale 1986, Nakadai 1973a, Nakadai 1973b, Nakadai 1973c]
- Ca2+ (enhances activity); Burkholderia pseudomallei [Liew 2013]
- Ca2+ (enzyme not functional in the presence of); Staphylococcus aureus [Carroll 2013]
- Ca2+ (inhibits activity); Mycoplasma hyopneumoniae [Jarocki 2015]
- Ca2+ (required); Pseudomonas aeruginosa [Zhao 2018]
- Ca2+ (shows slight activation at 0.1 mM); Pagrus major [Wu 2008]
- Cd2+ (functional in the presence of, highest activity at pH 9); Staphylococcus aureus [Carroll 2013]
- Cl- (4 mM, activation); Lactobacillus acidophilus [Machuga 1984]
- Co2+ (1 mM, 5.3fold activation); Setaria cervi [Pokharel 2008]
- Co2+ (122% activity increase at 1 mM); Aspergillus oryzae [Matsushita-Morita 2011]
- Co2+ (39% activation at 2 mM, 40% inhibition at 10 mM); Aspergillus oryzae [Nampoothiri 2005]
- Co2+ (47.8fold activity increase at 1 mM); Cryptosporidium parvum [Kang 2011]
- Co2+ (597fold activation at 1 mM compared with non-metal ion-supplemented condition); Haemaphysalis longicornis [Hatta 2006]
- Co2+ (activates); Toxoplasma gondii, Taenia pisiformis, Echinococcus granulosus [Jia 2010, Zhang 2018b, Wu 2018]
- Co2+ (activates at 0.1-1.0 mM, inhibitory at 1.0-10 mM); Acanthamoeba castellanii [Lee 2015]
- Co2+ (activates at 2 mM, inhibits at 10 mM and above); Aspergillus sojae [Nampoothiri 2005]
- Co2+ (activates best at 1 mM); Leishmania amazonensis [Morty 2002]
- Co2+ (activates moderately); Babesia gibsoni [Jia 2009]
- Co2+ (activates to 228% activity at 0.1 mM); Bacillus subtilis [Xi 2015]
- Co2+ (activation); Gallus gallus, Streptomyces rimosus, Lactobacillus acidophilus, Aspergillus oryzae, Bacillus sp. (in: Bacteria) [Ichishima 1989, Vitale 1986, Machuga 1984, Nakadai 1973a, Nakadai 1973b, Nakadai 1973c, Lee 1998]
- Co2+ (addition of the ion prior to mixing with substrate increases activity up to 24fold); Plasmodium falciparum [Stack 2007]
- Co2+ (binds at metal site 1); Plasmodium falciparum [Maric 2009]
- Co2+ (enhances activity); Mycoplasma hyopneumoniae [Jarocki 2015]
- Co2+ (enzyme not functional in the presence of); Staphylococcus aureus [Carroll 2013]
- Co2+ (highly activating); Plasmodium vivax [Lee 2010]
- Co2+ (optimally stimulates at 0.5-10 mM); Pyrococcus horikoshii [Dura 2005]
- Co2+ (stimulates by 100%); Solanum tuberosum [Vujcic 2010]
- Co2+ (two ions per subunit, one exchangeable metal site can be occupied by Zn2+ or Mg2+, Co2+, or Mn2+, while the second, tight binding site can be occupied only by Zn2+ or Co2+, overview); Bos taurus [Cappiello 2006]
- Cu2+ (4fold activation at 0.1 mM compared with non-metal ion-supplemented condition); Haemaphysalis longicornis [Hatta 2006]
- Cu2+ (inhibits activity); Mycoplasma hyopneumoniae [Jarocki 2015]
- Cu2+ (strong inhibitory effect); Clonorchis sinensis [Deng 2012]
- Fe2+ (12fold activation at 1 mM compared with non-metal ion-supplemented condition); Haemaphysalis longicornis [Hatta 2006]
- Fe2+ (15% activation at 2 mM, 55% inhibition at 10 mM); Aspergillus oryzae [Nampoothiri 2005]
- K+ (activates at 10-20 mM); Aspergillus sojae [Nampoothiri 2005]
- K+ (enhances activity); Burkholderia pseudomallei [Liew 2013]
- KCl (stimulates, optimal at 50 mM); Salmonella enterica [Mathew 2000]
- Mg2+; Salmonella enterica, Solanum lycopersicum [Mathew 2000, Boulila-Zoghlami 2011]
- Mg2+ (1 mM, 4.7fold activation); Setaria cervi [Pokharel 2008]
- Mg2+ (10.9fold activity increase at 1 mM); Cryptosporidium parvum [Kang 2011]
- Mg2+ (120fold activation at 10 mM compared with non-metal ion-supplemented condition); Haemaphysalis longicornis [Hatta 2006]
- Mg2+ (LAP activity is progressively enhanced by the addition of Mg2+ in the range of 0.001 mM to 1 mM); Paragonimus westermani [Song 2008]
- Mg2+ (about 2fold activation at 0.5 mM for the recombinant enzyme and about 4fold for the wild-type enzyme in cell extract, metallopeptidase); Schistosoma mansoni [McCarthy 2004]
- Mg2+ (about 3.5fold activation at 0.5 mM, metallopeptidase); Schistosoma japonicum [McCarthy 2004]
- Mg2+ (activates); Bos taurus, Sus scrofa, Hordeum vulgare, Spinacia oleracea, Brassica sp., Schistosoma mansoni [Ogata 1996, Straeter 2004a, Walling 2004, Maggioli 2018]
- Mg2+ (activates at 0.1-10 mM); Acanthamoeba castellanii [Lee 2015]
- Mg2+ (activates at 1-10 mM); Leishmania amazonensis [Morty 2002]
- Mg2+ (activates slightly); Babesia gibsoni [Jia 2009]
- Mg2+ (activates, LAP-A1); Solanum lycopersicum [Walling 2004]
- Mg2+ (activation); Sus scrofa, Bos taurus, Homo sapiens, Rattus norvegicus, Oryctolagus cuniculus, Proteus vulgaris, Brassica sp., trout, Streptomyces rimosus, Aspergillus oryzae, Fasciola hepatica [Delange 1971, Appel 1974, Lauffart 1988, Kohno 1986, Vitale 1986, Taylor 1982, Ledeme 1981, Nakadai 1973a, Nakadai 1973b, Stuart 1996, Nakadai 1973c, Hanson 1976, Jones 1972, Hanson 1965, Acosta 1998, Gibson 1991]
- Mg2+ (activity is increased at 0.05 mM, inhibition at 0.5 mM); Morimus funereus [Bozic 2008]
- Mg2+ (addition of the ion prior to mixing with substrate increases activity up to 8fold); Plasmodium falciparum [Stack 2007]
- Mg2+ (binds at metal site 1); Plasmodium falciparum [Maric 2009]
- Mg2+ (enhances activity); Schizosaccharomyces pombe, Burkholderia pseudomallei, Clonorchis sinensis, Mycoplasma hyopneumoniae [Herrera-Camacho 2007, Liew 2013, Kang 2012, Jarocki 2015]
- Mg2+ (enzyme not functional in the presence of); Staphylococcus aureus [Carroll 2013]
- Mg2+ (highly activating); Plasmodium vivax [Lee 2010]
- Mg2+ (magnesium containing metallopeptidase); Thermotoga maritima [Ratnayake 2003]
- Mg2+ (maximum activity of the apoenzyme is observed in the presence of Mg2+, Mn2+, and Zn2+); Desulfurococcus amylolyticus [Slutskaya 2012]
- Mg2+ (slight activation); Clonorchis sinensis [Deng 2012]
- Mg2+ (slightly activates the enzymatic activity at concentrations from 0.1 to 1 mM); Pagrus major [Wu 2008]
- Mg2+ (slightly stimulated at 1 mM (122.7% activity)); Eisenia fetida [Chen 2011]
- Mg2+ (two ions per subunit, one exchangeable metal site can be occupied by Zn2+ or Mg2+, Co2+, or Mn2+, while the second, tight binding site can be occupied only by Zn2+ or Co2+, overview); Bos taurus [Cappiello 2006]
- Mn2+; Solanum lycopersicum, Arabidopsis thaliana [Gu 2002, Waditee-Sirisattha 2011, Boulila-Zoghlami 2011]
- Mn2+ (0.2 mM, increases activity by 7fold); Staphylococcus aureus [Carroll 2013]
- Mn2+ (1 mM, 3.9fold activation); Setaria cervi [Pokharel 2008]
- Mn2+ (64.3fold activity increase at 1 mM); Cryptosporidium parvum [Kang 2011]

References:
[Ogata 1996] Ogata, K.; Ohno, R.; Morioka, S.; Terao, K. Further study on association of 5SrRNA-L5 protein complex and methionyl-tRNA to methionyl-tRNA synthetase in the macromolecular aminoacyl-tRNA synthetase complex (1996), J. Biochem., 120, 869-880.
[Delange 1971] Delange, R.J.; Smith, E.L. Leucine aminopeptidase and other N-terminal exopeptidases (1971), The Enzymes, 2nd Ed. (Boyer, P. D. , Lardy, H. , Myrbäck, K. , eds. ), 3, 81-118.
[Appel 1974] Appel, W. Aminopeptidasen und Aminosaeurearylamidasen (1974), Methods Enzym. Anal. , 3rd Ed. (Bergmeyer, H. U. , ed. ), 1, 987-1015.
[Prescott 1976] Prescott, J.M.; Wilkes, S.H. Aeromonas aminopeptidase (1976), Methods Enzymol., 45, 530-543.
[Ichishima 1989] Ichishima, E.; Yamagata, Y.; Chiba, H.; Sawaguchi, K.; Tanaka, T. Soluble and bound forms of aminopeptidase in hen's egg yolk (1989), Agric. Biol. Chem., 53, 1867-1872.
[Lauffart 1988] Lauffart, B.; McDermott, J.; Gibson, A.; Mantle, D. Purification and characterization of leucine aminopeptidase from human cerebral cortex (1988), Biochem. Soc. Trans., 16, 850-851.
[Kohno 1986] Kohno, H.; Kanda, S.; Kanno, T. Immunoaffininty purification and characterization of leucine aminopeptidase from human liver (1986), J. Biol. Chem., 61, 10744-10748.
[Vitale 1986] Vitale, L.; Renko, M.; Lenarcic, B.; Turk, V.; Pokorny, M. Streptomyces rimosus extracellular proteases (1986), Appl. Microbiol. Biotechnol., 23, 449-455.
[Machuga 1984] Machuga, E.J.; Ives, D.H. Isolation and characterization of an aminopeptidase from Lactobacillus acidophilus (1984), Biochim. Biophys. Acta, 789, 26-36.
[Taylor 1982] Taylor, A.; Sawan, S.; James, T.L. Structural aspects of the inhibitor complex formed by N-(leucyl)-o-aminobenzenesulfonate and manganese with Zn2+-Mn2+ leucine aminopeptidase (EC 3.4.11.1) (1982), J. Biol. Chem., 257, 11571-11576.
[Ledeme 1981] Ledeme, N.; Hennon, G.; Vincent-Fiquet, O.; Plaquet, R. Purification and enzymatic properties of an L-leucine aminopeptidase from swine liver (1981), Biochim. Biophys. Acta, 660, 262-270.
[Nakadai 1973a] Nakadai, T.; Nasuno, S.; Iguchi, N. Purification and properties of leucine aminopeptidase I from Aspergillus oryzae (1973), Agric. Biol. Chem., 37, 757-765.
[Nakadai 1973b] Nakadai, T.; Nasuno, S.; Iguchi, N. Purification and properties of leucine aminopeptidase II from Aspergillus oryzae (1973), Agric. Biol. Chem., 37, 767-774.
[Stuart 1996] Stuart, D.D.; Doughty, M.J. In vitro UVB irradiation of bovine crystalline lens causes cell damage and reduction in leucine aminopeptidase activity in lens epithelium (1996), J. Photochem. Photobiol. B, Biol., 32, 81-87.
[Nakadai 1973c] Nakadai, T.; Nasuno, S.; Iguchi, N. Purification and properties of aminopeptidase III from Aspergillus oryzae (1973), Agric. Biol. Chem., 37, 775-782.
[Hanson 1976] Hanson, H.; Frohne, M. Crystalline leucine aminopeptidase from lens (1976), Methods Enzymol., 45, 504-521.
[Mikkonen 1992] Mikkonen, A. Purification and characterization of leucine aminopeptidase from kidney bean cotyledons (1992), Physiol. Plant., 84, 393-398.
[Jones 1972] Jones, D.D.; Williams, G.; Prochazka, B. Multiple molecular forms of enzymes hydrolyzing L-leucyl-beta-naphtylamide during gestation (1972), Enzymologia, 43, 325-332.
[Hanson 1965] Hanson, H.; Glaesser, D.; Kirschke, H. Leucinaminopeptidase aus Rinderaugenlinsen (1965), Hoppe-Seyler's Z. Physiol. Chem., 340, 107-125.
[Xu 1990] Xu, Y.Z.; Shawar, S.M.; Dresden, M.H. Schistosoma mansoni: Purification and characterization of a membrane-associated leucine aminopeptidase (1990), Exp. Parasitol., 70, 124-133.
[Acosta 1998] Acosta, D.; Goni, F.; Carmona, C. Characterization and partial purification of a leucine aminopeptidase from Fasciola hepatica (1998), J. Parasitol., 84, 1-7.
[Lee 1998] Lee, G.D.; Chun, S.S.; Kho, Y.H.; Chun, H.K. Purification and properties of an extracellular leucine aminopeptidase from the Bacillus sp. N2 (1998), J. Appl. Microbiol., 84, 561-566.
[Gibson 1991] Gibson, A.M.; Biggins, J.A.; Lauffart, B.; Mantle, D.; McDermott, J.R. Human brain leucyl aminopeptidase: Isolation, characterization and specificity against some neuropeptide (1991), Neuropeptides, 19, 163-168.
[Mathew 2000] Mathew, Z.; Knox, T.M.; Miller, C.G. Salmonella enterica serovar Typhimurium peptidase B is a leucyl aminopeptidase with specificity for acidic amino acids (2000), J. Bacteriol., 182, 3383-3393.
[Cappiello 2004] Cappiello, M.; Lazzarotti, A.; Buono, F.; Scaloni, A.; D'ambrosio, C.; Amodeo, P.; Mendez, B.L.; Pelosi, P.; Del Corso, A.; Mura, U. New role for leucyl aminopeptidase in glutathione turnover (2004), Biochem. J., 378, 35-44.
[Jösch 2003] Jösch, C.; Klotz, L.O.; Sies, H. Identification of cytosolic leucyl aminopeptidase (EC 3.4.11.1) as the major cysteinylglycine-hydrolysing activity in rat liver (2003), Biol. Chem., 384, 213-218.
[Bozic 2003] Bozic, N.; Vuicic, Z.; Nenadovic, V.; Ivanovic, J. Partial purification and characterization of midgut leucyl aminopeptidase of Morimus funereus (coleoptera: cerambycidae) larvae (2003), Comp. Biochem. Physiol. B, 134, 231-241.
[Gu 2000] Gu, Y.Q.; Walling, L.L. Specificity of the wound-induced leucine aminopeptidase (LAP-A) of tomato. Activity on dipeptide and tripeptide substrates (2000), Eur. J. Biochem., 267, 1178-1187.
[Gu 2002] Gu, Y.Q.; Walling, L.L. Identification of residues critical for activity of the wound-induced leucine aminopeptidase (LAP-A) of tomato (2002), Eur. J. Biochem., 269, 1630-1640.
[Hattori 2000] Hattori, A.; Kitatani, K.; Matsumoto, H.; Miyazawa, S.; Rogi, T.; Tsuruoka, N.; Mizutani, S.; Natori, Y.; Tsujimoto, M. Characterization of recombinant human adipocyte-derived leucine aminopeptidase expressed in chinese hamster ovary cells (2000), J. Biochem., 128, 755-762.
[Morty 2002] Morty, R.E.; Morehead, J. Cloning and characterization of a leucyl aminopeptidase from three pathogenic Leishmania species (2002), J. Biol. Chem., 29, 26057-26065.
[Cappiello 2006] Cappiello, M.; Alterio, V.; Amodeo, P.; Del Corso, A.; Scaloni, A.; Pedone, C.; Moschini, R.; De Donatis, G.M.; De Simone, G.; Mura, U. Metal ion substitution in the catalytic site greatly affects the binding of sulfhydryl-containing compounds to leucyl aminopeptidase (2006), Biochemistry, 45, 3226-3234.
[Hattori 2004] Hattori, A.; Tsujimoto, M. Processing of antigenic peptides by aminopeptidases (2004), Biol. Pharm. Bull., 27, 777-780.
[Arima 2000] Arima, K.; Uchikoba, T.; Shimada, M.; Yonezawa, H.; Kaneda, M. Purification and some properties of an aminopeptidase from the seeds of Cannabis sativa (2000), Biosci. Biotechnol. Biochem., 64, 1055-1057.
[Yamazaki 2004] Yamazaki, T.; Akada, T.; Niizeki, O.; Suzuki, T.; Miyashita, H.; Sato, Y. Puromycin-insensitive leucyl-specific aminopeptidase (PILSAP) binds and catalyzes PDK1, allowing VEGF-stimulated activation of S6K for endothelial cell proliferation and angiogenesis (2004), Blood, 104, 2345-2352.
[Straeter 2004a] Straeter, N.; Lipscomb, W.N. Leucine aminopeptidase (2004), Handbook of Metalloproteins (Messerschmidt, A. ; Huber R. Wieghardt, K. ; Poulos, T. , eds. ) Wiley, 3, 199-207.
[Walling 2004] Walling, L.L. Leucyl aminopeptidase (plant) (2004), Handbook of Proteolytic Enzymes (2nd Edition), 1, 901-905.
[McCarthy 2004] McCarthy, E.; Stack, C.; Donnelly, S.M.; Doyle, S.; Mann, V.H.; Brindley, P.J.; Stewart, M.; Day, T.A.; Maule, A.G.; Dalton, J.P. Leucine aminopeptidase of the human blood flukes, Schistosoma mansoni and Schistosoma japonicum (2004), Int. J. Parasitol., 34, 703-714.
[Fruci 2006] Fruci, D.; Ferracuti, S.; Limongi, M.Z.; Cunsolo, V.; Giorda, E.; Fraioli, R.; Sibilio, L.; Carroll, O.; Hattori, A.; Van Endert, P.M.; Giacomini, P. Expression of endoplasmic reticulum aminopeptidases in EBV-B cell lines from healthy donors and in leukemia/lymphoma, carcinoma, and melanoma cell lines (2006), J. Immunol., 176, 4869-4879.
[Millership 2002] Millership, J.J.; Chappell, C.; Okhuysen, P.C.; Snowden, K.F. Characterization of aminopeptidase activity from three species of microsporidia: Encephalitozoon cuniculi, Encephalitozoon hellem, and Vittaforma corneae (2002), J. Parasitol., 88, 843-848.
[Nampoothiri 2005] Nampoothiri, K.M.; Nagy, V.; Kovacs, K.; Szakacs, G.; Pandey, A. L-Leucine aminopeptidase production by filamentous Aspergillus fungi (2005), Lett. Appl. Microbiol., 41, 498-504.
[Pokharel 2008] Pokharel, D.R.; Rathaur, S. Purification and characterization of a leucine aminopeptidase from the bovine filarial parasite Setaria cervi (2008), Acta Trop., 106, 1-8.
[Kvale 2007] Kvale, A.; Mangor-Jensen, A.; Moren, M.; Espe, M.; Hamre, K. Development and characterisation of some intestinal enzymes in Atlantic cod (Gadus morhua L.) and Atlantic halibut (Hippoglossus hippoglossus L.) larvae (2007), Aquaculture, 264, 457-468.
[Bozic 2008] Bozic, N.; Ivanovic, J.; Nenadovic, V.; Bergstroem, J.; Larsson, T.; Vujcic, Z. Purification and properties of major midgut leucyl aminopeptidase of Morimus funereus (Coleoptera, Cerambycidae) larvae (2008), Comp. Biochem. Physiol. B, 149, 454-462.
[Herrera-Camacho 2007] Herrera-Camacho, I.; Rosas-Murrieta, N.H.; Rojo-Dominguez, A.; Millan, L.; Reyes-Leyva, J.; Santos-Lopez, G.; Suarez-Rendueles, P. Biochemical characterization and structural prediction of a novel cytosolic leucyl aminopeptidase of the M17 family from Schizosaccharomyces pombe (2007), FEBS J., 274, 6228-6240.
[Hatta 2006] Hatta, T.; Kazama, K.; Miyoshi, T.; Umemiya, R.; Liao, M.; Inoue, N.; Xuan, X.; Tsuji, N.; Fujisaki, K. Identification and characterisation of a leucine aminopeptidase from the hard tick Haemaphysalis longicornis (2006), Int. J. Parasitol., 36, 1123-1132.
[Stack 2007] Stack, C.M.; Lowther, J.; Cunningham, E.; Donnelly, S.; Gardiner, D.L.; Trenholme, K.R.; Skinner-Adams, T.S.; Teuscher, F.; Grembecka, J.; Mucha, A.; Kafarski, P.; Lua, L.; Bell, A.; Dalton, J.P. Characterization of the Plasmodium falciparum M17 leucyl aminopeptidase. A protease involved in amino acid regulation with potential for antimalarial drug development (2007), J. Biol. Chem., 282, 2069-2080.
[Siringan 2006] Siringan, P.; Raksakulthai, N.; Yongsawatdigul, J. Source and changes of proteinase activities of Indian anchovy (Stolephorus spp.) during fish sauce fermentation (2006), J. Sci. Food Agric., 86, 1970-1976.
[Zhao 2006] Zhao, G.M.; Wang, Y.L.; Tian, W.; Zhou, G.H.; Xu, X.L.; Liu, Y.X. Changes in arginyl and leucyl aminopeptidase activities in biceps femoris along Jinhua ham processing (2006), Meat Sci., 74, 450-458.
[Chi 2008] Chi, M.C.; Ong, P.L.; Hsu, W.H.; Chen, Y.H.; Huang, H.B.; Lin, L.L. Role of the invariant Asn345 and Asn435 residues in a leucine aminopeptidase from Bacillus kaustophilus as evaluated by site-directed mutagenesis (2008), Int. J. Biol. Macromol., 43, 481-487.
[Wu 2008] Wu, G.P.; Cao, M.J.; Chen, Y.; Liu, B.X.; Su, W.J. Leucine aminopeptidase from red sea bream (Pagrus major) skeletal muscle: purification, characterization, cellular location, and tissue distribution (2008), J. Agric. Food Chem., 56, 9653-9660.
[Song 2008] Song, S.M.; Park, J.H.; Kim, J.; Kim, S.I.; Hong, Y.C.; Kong, H.H.; Chung, D.I. Identification and characterization of Paragonimus westermani leucine aminopeptidase (2008), Parasitol. Int., 57, 334-341.
[Huang 2009] Huang, H.; Tanaka, H.; Hammock, B.D.; Morisseau, C. Novel and highly sensitive fluorescent assay for leucine aminopeptidases (2009), Anal. Biochem., 391, 11-16.
[Maric 2009] Maric, S.; Donnelly, S.M.; Robinson, M.W.; Skinner-Adams, T.; Trenholme, K.R.; Gardiner, D.L.; Dalton, J.P.; Stack, C.M.; Lowther, J. The M17 leucine aminopeptidase of the malaria parasite Plasmodium falciparum: importance of active site metal ions in the binding of substrates and inhibitors (2009), Biochemistry, 48, 5435-5439.
[Vujcic 2010] Vujcic, Z.; Loncar, N.; Dojnov, B.; Milovanovic, A.; Vujcic, M.; Bozic, N. Characterisation of leucyl aminopeptidase from Solanum tuberosum tuber (2010), Food Chem., 121, 418-423.
[Jia 2010] Jia, H.; Nishikawa, Y.; Luo, Y.; Yamagishi, J.; Sugimoto, C.; Xuan, X. Characterization of a leucine aminopeptidase from Toxoplasma gondii (2010), Mol. Biochem. Parasitol., 170, 1-6.
[Lee 2010] Lee, J.Y.; Song, S.M.; Seok, J.W.; Jha, B.K.; Han, E.T.; Song, H.O.; Yu, H.S.; Hong, Y.; Kong, H.H.; Chung, D.I. M17 leucine aminopeptidase of the human malaria parasite Plasmodium vivax (2010), Mol. Biochem. Parasitol., 170, 45-48.
[Jia 2009] Jia, H.; Terkawi, M.A.; Aboge, G.O.; Goo, Y.K.; Luo, Y.; Li, Y.; Yamagishi, J.; Nishikawa, Y.; Igarashi, I.; Sugimoto, C.; Fujisaki, K.; Xuan, X. Characterization of a leucine aminopeptidase of Babesia gibsoni (2009), Parasitology, 136, 945-952.
[Lin 2010] Lin, S.; Chen, L.; Wen, C.; Chu, W. Extracellular leucine aminopeptidase produced by Aspergillus oryzae LL1 and LL2 (2010), Afr. J. Microbiol. Res., 4, 158-168.
[Yoon 2011] Yoon, H.Y.; Shim, S.H.; Baek, L.J.; Hong, J.I. Small-molecule probe using dual signals to monitor leucine aminopeptidase activity (2011), Bioorg. Med. Chem. Lett., 21, 2403-2405.
[Matsushita-Morita 2011] Matsushita-Morita, M.; Tada, S.; Suzuki, S.; Hattori, R.; Marui, J.; Furukawa, I.; Yamagata, Y.; Amano, H.; Ishida, H.; Takeuchi, M.; Kashiwagi, Y.; Kusumoto, K. Overexpression and characterization of an extracellular leucine aminopeptidase from Aspergillus oryzae (2011), Curr. Microbiol., 62, 557-564.
[Ye 2011] Ye, X.; Ng, T. Purification and characterisation of a leucine aminopeptidase from Lactococcus lactis subsp. lactis cultured in skim milk (2011), Int. Dairy J., 21, 501-503.
[Georgiadou 2010] Georgiadou, D.; Hearn, A.; Evnouchidou, I.; Chroni, A.; Leondiadis, L.; York, I.A.; Rock, K.L.; Stratikos, E. Placental leucine aminopeptidase efficiently generates mature antigenic peptides in vitro but in patterns distinct from endoplasmic reticulum aminopeptidase 1 (2010), J. Immunol., 185, 1584-1592.
[Waditee-Sirisattha 2011] Waditee-Sirisattha, R.; Shibato, J.; Rakwal, R.; Sirisattha, S.; Hattori, A.; Nakano, T.; Takabe, T.; Tsujimoto, M. The Arabidopsis aminopeptidase LAP2 regulates plant growth, leaf longevity and stress response (2011), New Phytol., 191, 958-969.
[Kang 2011] Kang, J.; Ju, H.; Sohn, W.; Na, B. Molecular cloning and characterization of a M17 leucine aminopeptidase of Cryptosporidium parvum (2011), Parasitology, 138, 682-690.
[Boulila-Zoghlami 2011] Boulila-Zoghlami, L.; Gallusci, P.; Holzer, F.M.; Basset, G.J.; Djebali, W.; Chaibi, W.; Walling, L.L.; Brouquisse, R. Up-regulation of leucine aminopeptidase-A in cadmium-treated tomato roots (2011), Planta, 234, 857-863.
[Chen 2011] Chen, S.; Cao, M.; Su, W.; Wu, G. Purification and characterization of a novel leucine aminopeptidase from the earthworm Eisenia foetida (2011), Process Biochem., 46, 1641-1648.
[Dura 2005] Dura, M.A.; Receveur-Brechot, V.; Andrieu, J.P.; Ebel, C.; Schoehn, G.; Roussel, A.; Franzetti, B. Characterization of a TET-like aminopeptidase complex from the hyperthermophilic archaeon Pyrococcus horikoshii (2005), Biochemistry, 44, 3477-3486.
[Slutskaya 2012] Slutskaya, E.S.; Bezsudnova, E.Y.; Mardanov, A.V.; Gumerov, V.M.; Rakitina, T.V.; Popov, V.O.; Lipkin, V.M. Characterization of a novel M42 aminopeptidase from crenarchaeon Desulfurococcus kamchatkensis (2012), Dokl. Biochem. Biophys., 442, 30-32.
[Carroll 2013] Carroll, R.K.; Veillard, F.; Gagne, D.T.; Lindenmuth, J.M.; Poreba, M.; Drag, M.; Potempa, J.; Shaw, L.N. The Staphylococcus aureus leucine aminopeptidase is localized to the bacterial cytosol and demonstrates a broad substrate range that extends beyond leucine (2013), Biol. Chem., 394, 791-803.
[Liew 2013] Liew, S.M.; Tay, S.T.; Puthucheary, S.D. Enzymatic and molecular characterisation of leucine aminopeptidase of Burkholderia pseudomallei (2013), BMC Microbiol., 13, 110.
[Kang 2012] Kang, J.; Ju, H.; Ju, J.; Sohn, W.; Kim, T.; Bahk, Y.; Hong, S.; Na, B. Comparative biochemical and functional properties of two leucine aminopeptidases of Clonorchis sinensis (2012), Mol. Biochem. Parasitol., 182, 17-26.
[Deng 2012] Deng, C.; Sun, J.; Li, X.; Wang, L.; Hu, X.; Wang, X.; Chen, W.; Lv, X.; Liang, C.; Li, W.; Huang, Y.; Li, R.; Wu, Z.; Yu, X.; Xu, J. Molecular identification and characterization of leucine aminopeptidase 2, an excretory-secretory product of Clonorchis sinensis (2012), Mol. Biol. Rep., 39, 9817-9826.
[Jarocki 2015] Jarocki, V.M.; Santos, J.; Tacchi, J.L.; Raymond, B.B.; Deutscher, A.T.; Jenkins, C.; Padula, M.P.; Djordjevic, S.P. MHJ_0461 is a multifunctional leucine aminopeptidase on the surface of Mycoplasma hyopneumoniae (2015), Open biology, 5, 140175.
[Ratnayake 2003] Ratnayake, S.; Selvarkumar, P.; Hayashi, K. A putative proline iminopeptidase of Thermotoga maritima is a leucine aminopeptidase with lysine-p-nitroanilide hydrolyzing activity (2003), Enzyme Microb. Technol., 32, 414-421 .
[Huang 2015] Huang, W.Q.; Zhong, L.F.; Meng, Z.Z.; You, Z.J.; Li, J.Z.; Luo, X.C. The structure and enzyme characteristics of a recombinant leucine aminopeptidase rLap1 from Aspergillus sojae and its application in debittering (2015), Appl. Biochem. Biotechnol., 177, 190-206 .
[Zhang 2018a] Zhang, H.; Wang, H.; Liu, R.; Wang, L.; Song, L. Cloning and characterization of a leucine aminopeptidase from Pseudoalteromonas telluritireducens DSM 16098, a strain isolated from hydrothermal vents fluid (2018), Deep-Sea Res. Part I: Oceanogr. Res. Pap., 138, 114-121 .
[Zhao 2018] Zhao, T.; Zhang, Y.; Wu, H.; Wang, D.; Chen, Y.; Zhu, M.-J.; Ma, L.Z. Extracellular aminopeptidase modulates biofilm development of Pseudomonas aeruginosa by affecting matrix exopolysaccharide and bacterial cell death (2018), Environ. Microbiol. Rep., 10, 583-593 .
[Zhang 2018b] Zhang, S.; Cai, X.; Luo, X.; Wang, S.; Guo, A.; Hou, J.; Wu, R. Molecular cloning and characterization of leucine aminopeptidase gene from Taenia pisiformis (2018), Exp. Parasitol., 186, 1-9 .
[Wu 2018] Wu, M.; Yan, M.; Xu, J.; Liang, Y.; Gu, X.; Xie, Y.; Jing, B.; Lai, W.; Peng, X.; Yang, G. Expression, tissue localization and serodiagnostic potential of Echinococcus granulosus leucine aminopeptidase (2018), Int. J. Mol. Sci., 19, 1063-1075 .
[Xi 2015] Xi, H.; Tian, Y.; Zhou, N.; Zhou, Z.; Shen, W. Characterization of an N-glycosylated Bacillus subtilis leucine aminopeptidase expressed in Pichia pastoris (2015), J. Basic Microbiol., 55, 236-246 .
[Maggioli 2018] Maggioli, G.; Rinaldi, G.; Giaudrone, I.; Berasain, P.; Tort, J.F.; Brindley, P.J.; Carmona, C. Expression, purification and characterization of two leucine aminopeptidases of the blood fluke, Schistosoma mansoni (2018), Mol. Biochem. Parasitol., 219, 17-23 .
[Timm 2017] Timm, J.; Valente, M.; Garcixada-Caballero, D.; Wilson, K.; Gonzalez-Pacanowska, D. Structural characterization of acidic M17 leucine aminopeptidases from the TriTryps and evaluation of their role in nutrient starvation in Trypanosoma brucei (2017), mSphere, 2, e00226-17 .
[Lee 2015] Lee, Y.R.; Na, B.K.; Moon, E.K.; Song, S.M.; Joo, S.Y.; Kong, H.H.; Goo, Y.K.; Chung, D.I.; Hong, Y. Essential role for an M17 leucine aminopeptidase in encystation of Acanthamoeba castellanii (2015), PLoS ONE, 10, e0129884 .
[Pena-Diaz 2017] Pena-Diaz, P.; Vancova, M.; Resl, C.; Field, M.C.; Lukes, J. A leucine aminopeptidase is involved in kinetoplast DNA segregation in Trypanosoma brucei (2017), PLoS Pathog., 13, e1006310 .
[Shevchenko 2016] Shevchenko, K.; Dulov, S.; Andreeva, L.; Nagaev, I.; Shevchenko, V.; Radilov, A.; Myasoedov, N. Stability of His-Phe-Arg-Trp-Pro-Gly-Pro to leucine aminopeptidase, carboxypeptidase Y, and rat nasal mucus, blood, and plasma (2016), Russ. J. Bioorg. Chem., 42, 153-161 .